Organism: Homo sapiens
Source: PhosphoSitePlus regulatory sites

Modified sites with a known effect (3):
- S214 phosphorylation: LVRSREVsVDEGRAC | domain Ras | function: molecular association, regulation | protein binding: Calmodulin (induced) | PMID 9677319
- S257 phosphorylation: QIRLRRDsKEANARR | function: molecular association, regulation | protein binding: Calmodulin (induced) | PMID 9677319
- S290 phosphorylation: GRIVARNsRKMAFRA | function: molecular association, regulation | protein binding: Calmodulin (induced) | PMID 9677319

Protein: RRAD (RRAD, Ras related glycolysis inhibitor and calcium channel regulator)
Protein type: G protein; G protein, monomeric; G protein, monomeric, RGK
UniProt: P55042
